Relations of Homo sapiens SDHA in PhosphoSitePlus, through Pathway Commons

SDHA has its phosphorylation controlled by SRC [PMID 22823520].